# Tiamine diphosphokinase (Thiamine pyrophosphokinase, tpk1, UniProt Q5XJQ1)

Organism: not recorded
EC: 2.7.6.2

## Reactions catalysed
Adenosine triphosphate + Thiamine => Adenosine monophosphate + Thiamine pyrophosphate